# fibulin 1/2
KEGG ortholog K17307
Symbol: FBLN1_2

Pathways:
- Cytoskeleton in muscle cells (map04820)

Diseases:
- Synpolydactyly (H00459)

Functional classification:
- KEGG Orthology (KO) > Brite Hierarchies > Protein families: signaling and cellular processes > Exosome
- Exosome > Exosomal proteins > Exosomal proteins of other cancer cells

Genes in model organisms:
- Homo sapiens (human): FBLN1, FBLN2
- Mus musculus (house mouse): Fbln1, Fbln2
- Drosophila melanogaster (fruit fly): CG31999, frac
- Caenorhabditis elegans (nematode): fbl-1
- Rattus norvegicus (rat): Fbln2, Fbln1
- Danio rerio (zebrafish): fbln1, fbln2

References:
- Qing J et al. Suppression of anchorage-independent growth and matrigel invasion and delayed tumor formation by elevated expression of fibulin-1D in human fibrosarcoma-derived cell lines. Oncogene 15:2159-68 (1997) PMID:9393974
- Twal WO et al. Fibulin-1 suppression of fibronectin-regulated cell adhesion and motility. J Cell Sci 114:4587-98 (2001)
- Hesselson D et al. GON-1 and fibulin have antagonistic roles in control of organ shape. Curr Biol 14:2005-10 (2004) doi:10.1016/j.cub.2004.11.006
